bile acid biosynthesis, neutral pathway

42 reactions in ModelSEED biochemistry, ordered through shared intermediates.

1. Cholesterol,NADPH:oxygen oxidoreductase (7alpha-hydroxylating) (rxn01067): NADPH + O2 + H+ + Cholesterol => H2O + NADP + 7alpha-Hydroxycholesterol. EC 1.14.13.17
2. 7alpha-Hydroxycholesterol:NAD+ 3-oxidoreductase (rxn02972): NAD + 7alpha-Hydroxycholesterol <=> NADH + H+ + 7alpha-Hydroxycholest-4-en-3-one. EC 1.1.1.181; dG'0 2.2 +/- 0.4 kcal/mol (eQuilibrator)
3. 7alpha-hydroxycholest-4-en-3-one,NADPH:oxygen oxidoreductase(12alpha-hydroxylating) (rxn03297): NADPH + O2 + H+ + 7alpha-Hydroxycholest-4-en-3-one => H2O + NADP + 7alpha,12alpha-Dihydroxycholest-4-en-3-one. EC 1.14.13.-, 1.14.13.95
4. 7alpha,12alpha-Dihydroxy-5beta-cholestan-3-one:NADP+ delta4-oxidoreductase (rxn03294): NADP + 7alpha,12alpha-Dihydroxy-5beta-cholestan-3-one <=> NADPH + H+ + 7alpha,12alpha-Dihydroxycholest-4-en-3-one. EC 1.3.1.3, 1.3.99.6
5. Choloyl-CoA:glycine N-choloyltransferase (rxn02638): Glycine + Choloyl-CoA <=> CoA + H+ + Glycocholate. EC 2.3.1.65; dG'0 -4.5 +/- 0.7 kcal/mol (eQuilibrator)
6. Choloyl-CoA:glycine N-choloyltransferase (rxn02640): Taurine + Choloyl-CoA <=> CoA + H+ + Taurocholate. EC 2.3.1.65; dG'0 -5.8 +/- 0.6 kcal/mol (eQuilibrator)
7. (24R,25R)-3alpha,7alpha,12alpha,24-tetrahydroxy-5beta-cholestanoyl-CoA hydro-lyase (rxn18932): (24R)-hydroxy,(25R)-trihydroxycholestanoyl-CoA <=> H2O + (24E)-3alpha,7alpha,12alpha-trihydroxy-5beta-cholest-24-enoyl-CoA. EC 4.2.1.107; dG'0 -0.2 +/- 0.5 kcal/mol (eQuilibrator)
8. RXN-9799.c (rxn25844): NAD + (24R)-hydroxy,(25R)-trihydroxycholestanoyl-CoA <=> NADH + H+ + 3alpha,7alpha,12alpha-Trihydroxy-5beta-24-oxocholestanoyl-CoA. dG'0 6.4 +/- 0.3 kcal/mol (eQuilibrator)
9. 3alpha,7alpha,12alpha-trihydroxy-5beta-cholanoyl-CoA:propanoyl-CoA C-acyltransferase (rxn02639): Propionyl-CoA + Choloyl-CoA <=> CoA + 3alpha,7alpha,12alpha-Trihydroxy-5beta-24-oxocholestanoyl-CoA. EC 2.3.1.176
10. unnamed reaction (rxn48116): O2 + Cholesterol + Reduced flavin <=> H2O + H+ + 7alpha-Hydroxycholesterol + Flavin
11. 3alpha,7alpha,12alpha-Trihydroxy-5beta-cholestan-26-al:NAD+ 26-oxidoreductase (rxn02505): H2O + NAD + 3alpha,7alpha,12alpha-Trihydroxy-5beta-cholestan-26-al => NADH + 2 H+ + 3alpha,7alpha,12alpha-Trihydroxy-5beta-cholestanate. EC 1.2.1.40; dG'0 -8.6 +/- 0.4 kcal/mol (eQuilibrator)
12. 3alpha,7alpha,12alpha-trihydroxy-5beta-cholestanoate:CoA ligase (AMP-forming) (rxn14296): ATP + CoA + 3alpha,7alpha,12alpha-Trihydroxy-5beta-cholestanate <=> PPi + AMP + (25R)-3alpha,7alpha,12alpha-Trihydroxy-5beta-cholestan-26-oyl-CoA. EC 6.2.1.7; dG'0 -2.8 +/- 0.4 kcal/mol (eQuilibrator)
13. 3alpha,7alpha,12alpha-trihydroxy-5beta-cholestan-26-oyl-CoA 25-epimerase (rxn14311): (25R)-3alpha,7alpha,12alpha-Trihydroxy-5beta-cholestan-26-oyl-CoA <=> (25S)-3alpha,7alpha,12alpha-Trihydroxy-5beta-cholestan-26-oyl-CoA. EC 5.1.99.4; dG'0 0.0 +/- 0.0 kcal/mol (eQuilibrator)
14. RXN-9798.c (rxn25842): (25S)-3alpha,7alpha,12alpha-Trihydroxy-5beta-cholestan-26-oyl-CoA + Acceptor <=> (24E)-3alpha,7alpha,12alpha-trihydroxy-5beta-cholest-24-enoyl-CoA + Donor-H2. EC 1.17.99.-
15. 5beta-Cholestane-3alpha,7alpha,12alpha,26-tetraol:NAD+ 26-oxidoreductase (rxn02506): NAD + 5beta-Cholestane-3alpha,7alpha,12alpha,26-tetrol <=> NADH + H+ + 3alpha,7alpha,12alpha-Trihydroxy-5beta-cholestan-26-al. EC 1.1.1.161; dG'0 6.9 +/- 0.3 kcal/mol (eQuilibrator)
16. (25R)-3alpha,7alpha,12alpha-trihydroxy-5beta-cholestan-26-al:NAD+ 26-oxidoreductase (rxn45168): O2 + H+ + 3alpha,7alpha,12alpha-Trihydroxy-5beta-cholestan-26-al + 2 Reduced-adrenal-ferredoxins <=> H2O + 3alpha,7alpha,12alpha-Trihydroxy-5beta-cholestanate + 2 Oxidized-adrenal-ferredoxins
17. 5beta-Cholestane-3alpha,7alpha,12alpha-triol,NADPH:oxygen oxidoreductase (26-hydroxylating) (rxn03284): NADPH + O2 + H+ + 3alpha,7alpha,12alpha-Trihydroxycoprostane => H2O + NADP + 5beta-Cholestane-3alpha,7alpha,12alpha,26-tetrol. EC 1.14.13.15
18. cholestanetetrol 26-dehydrogenase (rxn41756): O2 + 2 H+ + 5beta-Cholestane-3alpha,7alpha,12alpha,26-tetrol + 2 Reduced-adrenal-ferredoxins <=> 2 H2O + 3alpha,7alpha,12alpha-Trihydroxy-5beta-cholestan-26-al + 2 Oxidized-adrenal-ferredoxins
19. 7alpha-Hydroxy-5beta-cholestan-3-one:NADP+ delta4-oxidoreductase (rxn03291): NADP + 7alpha-Hydroxy-5beta-cholestan-3-one <=> NADPH + H+ + 7alpha-Hydroxycholest-4-en-3-one. EC 1.3.1.3
20. unnamed reaction (rxn42887): O2 + 2 H+ + 7alpha-Hydroxycholest-4-en-3-one + 2 FERROCYTOCHROME-B5 <=> H2O + 7alpha,12alpha-Dihydroxycholest-4-en-3-one + 2 FERRICYTOCHROME-B5. EC 1.14.18.8
21. 3alpha,7alpha-Dihydroxy-5beta-cholestane:NAD+ oxidoreductase (B-specific) (rxn03292): NAD + 5beta-Cholestane-3alpha,7alpha-diol <=> NADH + H+ + 7alpha-Hydroxy-5beta-cholestan-3-one. EC 1.1.1.213, 1.1.1.50; dG'0 2.2 +/- 0.4 kcal/mol (eQuilibrator)
22. RXN-9841.c (rxn25879): H+ + 7alpha-Hydroxy-5beta-cholestan-3-one + NADH-P-OR-NOP <=> 5beta-Cholestane-3alpha,7alpha-diol + NAD-P-OR-NOP. EC 1.1.1.213
23. 3alpha,7alpha-Dihydroxy-5beta-cholestane:NADP+ oxidoreductase (B-specific) (rxn03293): NADP + 5beta-Cholestane-3alpha,7alpha-diol <=> NADPH + H+ + 7alpha-Hydroxy-5beta-cholestan-3-one. EC 1.1.1.213, 1.1.1.50; dG'0 2.2 +/- 0.4 kcal/mol (eQuilibrator)
24. 3alpha,7alpha,12alpha-Trihydroxy-5beta-cholestane:NAD+ oxidoreductase (B-specific) (rxn03295): NAD + 3alpha,7alpha,12alpha-Trihydroxycoprostane <=> NADH + H+ + 7alpha,12alpha-Dihydroxy-5beta-cholestan-3-one. EC 1.1.1.213, 1.1.1.50; dG'0 2.2 +/- 0.4 kcal/mol (eQuilibrator)
25. RXN-9796.c (rxn25841): H+ + 7alpha,12alpha-Dihydroxy-5beta-cholestan-3-one + NADH-P-OR-NOP <=> 3alpha,7alpha,12alpha-Trihydroxycoprostane + NAD-P-OR-NOP. EC 1.1.1.213
26. 3alpha,7alpha,12alpha-Trihydroxy-5beta-cholestane:NADP+ oxidoreductase (B-specific) (rxn03296): NADP + 3alpha,7alpha,12alpha-Trihydroxycoprostane <=> NADPH + H+ + 7alpha,12alpha-Dihydroxy-5beta-cholestan-3-one. EC 1.1.1.213, 1.1.1.50; dG'0 2.2 +/- 0.4 kcal/mol (eQuilibrator)
27. 3alpha,7alpha-dihydroxy-5beta-cholanoyl-CoA:glycine N-choloyltransferase (rxn14193): Glycine + Chenodeoxycholoyl-CoA <=> CoA + H+ + Glycochenodeoxycholate. EC 2.3.1.65
28. 3alpha,7alpha-dihydroxy-5beta-cholestanate:CoA ligase (AMP-forming) (rxn14212): ATP + CoA + 3alpha,7alpha-Dihydroxy-5beta-cholestanate <=> PPi + AMP + (25R)-3alpha,7alpha-Dihydroxy-5beta-cholestanoyl-CoA. EC 6.2.1.28, 6.2.1.7; dG'0 -2.8 +/- 0.4 kcal/mol (eQuilibrator)
29. 3alpha,7alpha-dihydroxy-5beta-cholestanoyl-CoA 25-epimerase (rxn14274): (25R)-3alpha,7alpha-Dihydroxy-5beta-cholestanoyl-CoA <=> (25S)-3alpha,7alpha-Dihydroxy-5beta-cholestanoyl-CoA. EC 5.1.99.4; dG'0 0.0 +/- 0.0 kcal/mol (eQuilibrator)
30. RXN-9846.c (rxn25883): (25S)-3alpha,7alpha-Dihydroxy-5beta-cholestanoyl-CoA + Acceptor <=> (24E)-3alpha,7alpha-dihydroxy-5beta-cholest-24-enoyl-CoA + Donor-H2
31. RXN-9847.c (rxn25885): H2O + (24E)-3alpha,7alpha-dihydroxy-5beta-cholest-24-enoyl-CoA <=> (24R,25R)-3alpha,7alpha,24-trihydroxy-5beta-cholestanoyl CoA. EC 4.2.1.107; dG'0 0.2 +/- 0.5 kcal/mol (eQuilibrator)
32. RXN-9848.c (rxn25887): NAD + (24R,25R)-3alpha,7alpha,24-trihydroxy-5beta-cholestanoyl CoA <=> NADH + H+ + 3alpha,7alpha-dihydroxy-24-oxo-5beta-cholestanoyl CoA. dG'0 6.4 +/- 0.3 kcal/mol (eQuilibrator)
33. RXN-9850.c (rxn25889): CoA + 3alpha,7alpha-dihydroxy-24-oxo-5beta-cholestanoyl CoA <=> Propionyl-CoA + Chenodeoxycholoyl-CoA. EC 2.3.1.176
34. 3alpha,7alpha-dihydroxy-5beta-cholanoyl-CoA:taurine N-choloyltransferase (rxn14228): Taurine + Chenodeoxycholoyl-CoA <=> CoA + H+ + Taurochenodeoxycholate. EC 2.3.1.65; dG'0 -5.8 +/- 0.6 kcal/mol (eQuilibrator)
35. RXN-9842.c (rxn25880): NADPH + O2 + H+ + 5beta-Cholestane-3alpha,7alpha-diol => H2O + NADP + (25R)-5beta-cholestane-3alpha,7alpha,26-triol. EC 1.14.13.15
36. RXN-9843.c (rxn25881): NAD + (25R)-5beta-cholestane-3alpha,7alpha,26-triol <=> NADH + H+ + (25R)-3alpha,7alpha-dihydroxy-5beta-cholestan-26-al. EC 1.1.1.161; dG'0 6.9 +/- 0.3 kcal/mol (eQuilibrator)
37. RXN-9844.c (rxn25882): H2O + NAD + (25R)-3alpha,7alpha-dihydroxy-5beta-cholestan-26-al => NADH + 2 H+ + 3alpha,7alpha-Dihydroxy-5beta-cholestanate. EC 1.2.1.40; dG'0 -8.6 +/- 0.4 kcal/mol (eQuilibrator)
38. RXN-9851.x (rxn25891): Glycine + Chenodeoxycholoyl-CoA <=> CoA + H+ + Chenodeoxyglycocholate. EC 2.3.1.65; dG'0 -4.5 +/- 0.7 kcal/mol (eQuilibrator)
39. 5beta-cholestane-3alpha,7alpha,12alpha-triol,NADPH:oxygen oxidoreductase (26-hydroxylating) (rxn41767): O2 + 2 H+ + 3alpha,7alpha,12alpha-Trihydroxycoprostane + 2 Reduced-adrenal-ferredoxins <=> H2O + 5beta-Cholestane-3alpha,7alpha,12alpha,26-tetrol + 2 Oxidized-adrenal-ferredoxins
40. (25R)-3alpha,7alpha-dihydroxy-5beta-cholestan-26-al 26-hydroxylase (rxn42768): O2 + H+ + (25R)-3alpha,7alpha-dihydroxy-5beta-cholestan-26-al + 2 Reduced-adrenal-ferredoxins <=> H2O + 3alpha,7alpha-Dihydroxy-5beta-cholestanate + 2 Oxidized-adrenal-ferredoxins
41. unnamed reaction (rxn44623): O2 + 2 H+ + (25R)-5beta-cholestane-3alpha,7alpha,26-triol + 2 Reduced-adrenal-ferredoxins <=> 2 H2O + (25R)-3alpha,7alpha-dihydroxy-5beta-cholestan-26-al + 2 Oxidized-adrenal-ferredoxins
42. 5beta-cholestane-3alpha,7alpha-diol 26-hydroxylase (rxn47421): O2 + 2 H+ + 5beta-Cholestane-3alpha,7alpha-diol + 2 Reduced-adrenal-ferredoxins <=> H2O + (25R)-5beta-cholestane-3alpha,7alpha,26-triol + 2 Oxidized-adrenal-ferredoxins

Classes: Sterol Biosynthesis; Fatty Acid and Lipid Biosynthesis